Pathway figure: Model of light-signaling control of translation
Paper: Translation of chloroplast psbA mRNA is regulated by signals initiated by both photosystems II and I. Tova Trebitsh, et al. Proc Natl Acad Sci U S A. 2001 Oct 9;98(21):12289-12294. PMC59807, F5

Caption: Model of light-signaling control of translation. Translation of several chloroplast mRNAs is regulated in response to light via at least two major pathways. In the first, the reduced PQ pool activates a signal-transduction pathway that leads to the priming of the translational factors required for thiol-mediated modulation of translation. In the second, a thiol-mediated signal, proportional to the reducing potential generated by PS I, is transduced by Fd, Fd–thioredoxin reductase (FTR), and thioredoxin (Trx) to stimulate translation. DCMU binds to the QB site of PS II, resulting in oxidation of the PQ pool. DBMIB inhibits cytochrome b6f (Cyt bf), leading to increased reduction of the PQ pool. DCPIP is an artificial electron donor of PS I that can be used to allow electron transport through PS I under conditions of inhibited PS II to I electron transport.
